SERPINE1
Organism: Homo sapiens

Complexes listed under this subunit:
1. SERPINE1 x4 [PDB; PDB:4ic0, PDB:1dvm, PDB:1b3k, PDB:1db2, PDB:7aqf, PDB:4g8o, PDB:4aqh, PDB:3q03]
2. tPA-PAI-1 complex: PLAT, SERPINE1 [ComplexPortal, PDB; PMID 26324706, 14755292; PDB:5brr, PDB:5zlz]
3. uPA-PAI-1 complex: PLAU, SERPINE1 [ComplexPortal, PDB; PMID 2503541, 14755292, 8508955, 21199867; PDB:3pb1]